EC 2.4.99.9: lactosylceramide alpha-2,3-sialyltransferase (BRENDA)
Reaction: CMP-N-acetylneuraminate + beta-D-galactosyl-(1->4)-beta-D-glucosyl-(1<->1)-ceramide = CMP + alpha-N-acetylneuraminyl-(2->3)-beta-D-galactosyl-(1->4)-beta-D-glucosyl-(1<->1)-ceramide
Class: Transferases > Glycosyltransferases > Transferring other glycosyl groups
Synonyms: beta-galactoside alpha-2,3-sialyltransferase 5, CMP-acetylneuraminate-lactosylceramide-sialyltransferase, CMP-acetylneuraminic acid:lactosylceramide sialytransferase, CMP-N-acetylneuraminic acid:lactosylceramide 2,3-sialyltransferase, CMP-N-acetylneuraminic acid:lactosylceramide alpha2,3-sialyltransferase, CMP-NeuAc:lactosylceramide alpha-2,3-sialyltransferase , CMP-NeuAc:lactosylceramide alpha2,3-sialyltransferase, CMP-sialic acid:lactosylceramide-sialyltransferase, cytidine monophosphoacetylneuraminate-lactosylceramide alpha-2,3-sialyltransferase, cytidine monophosphoacetylneuraminate-lactosylceramide sialyltransferase, ganglioside GM3 synthase, Ganglioside GM3 synthase , ganglioside GM3 synthetase, GM3 synthase, GM3 synthetase, GM3/GM4S synthase, GM3S, hST3Gal V, Laccer sialyltransferase, lactosylceramide alpha-2,3-sialyltransferase, lactosylceramide alpha2,3-sialyltransferase, SAT-1, SAT-I, SAT1, Sia-T1, sialyltransferase-1, Siat9, ST3Gal V, ST3Gal5, ST3GalV